Organism: Burkholderia ambifaria (strain ATCC BAA-244 / DSM 16087 / CCUG 44356 / LMG 19182 / AMMD) (Burkholderia cepacia (strain AMMD))

Regulator: HTH-type transcriptional regulator BetI, gene betI (Bamb_4510), UniProt Q0B713
  Function: Repressor involved in the biosynthesis of the osmoprotectant glycine betaine. It represses transcription of the choline transporter BetT and the genes of BetAB involved in the synthesis of glycine betaine (By similarity).

Sub-pathway: betaine aldehyde from choline (cytochrome c reductase route)
Step 1 of 1: Oxygen-dependent choline dehydrogenase, gene betA (Bamb_4512), UniProt Q0B711, EC 1.1.99.1, 1.2.1.8
  choline + A = betaine aldehyde + AH2 [RHEA:17433]
  betaine aldehyde + NAD(+) + H2O = glycine betaine + NADH + 2 H(+) [RHEA:15305]
  Cofactors: FAD
  Evidence for the pathway: by sequence model

Sub-pathway: betaine from betaine aldehyde
Step 1 of 1: Betaine aldehyde dehydrogenase, gene betB (Bamb_4511), UniProt Q0B712, EC 1.2.1.8
  betaine aldehyde + NAD(+) + H2O => glycine betaine + NADH + 2 H(+) [RHEA:15305]
  Cofactors: K(+)
  Evidence for the pathway: by sequence model

Pathway: betaine biosynthesis via choline pathway (amine and polyamine biosynthesis) in Burkholderia ambifaria (strain ATCC BAA-244 / DSM 16087 / CCUG 44356 / LMG 19182 / AMMD) (Burkholderia cepacia (strain AMMD)).
